Mir760 (MGI:MGI:3691613)
Organism: Mus musculus
Type: Gene Ontology causal activity model

Annotated activities:
- Mir760 acts causally upstream of or within long-term synaptic potentiation [expression pattern: PMID 25858512]
- Mir760 acts causally upstream of or within cellular response to mechanical stimulus [direct assay: PMID 25959411]